Organisms with evidence: Arabidopsis thaliana
Source: PlantCyc 17.0

Steps:
1. 3-(4-hydroxyphenyl)pyruvate + dioxygen => CO2 + homogentisate (EC 1.13.11.27)
   enzyme: 4-hydroxyphenylpyruvate dioxygenase [Arabidopsis thaliana], gene not recorded; located in cytosol; evidence: PMID 10198110, 9701587. Note: Plant 4- hydroxyphenylpyruvate dioxygenase (HPPD) has been genetically and biochemically demonstrated involved in tocopherol and plastoquinone biosynthesis. In mammals and non-photosynthetic bacteria, however, HPPD is involved in tyrosine degradation. Plant HPPD may also be involved in tyrosine degradation. HPPD has been purified from Arabidopsis and carrot, and it appears as a homodimer in both species. However, maize HPPD was reported a monomer. Unlike all other enzymes of the tocopherol biosynthesis pathway, which are localized in the chloroplast, the Arabidopsis and carrot HPPDs are both shown localized in the cytosol. HPPD is encoded by a single copy gene in Arabidopsis.
2. H+ + homogentisate + phytyl pyrophosphate => 2-methyl-6-phytyl-1,4-benzoquinol + CO2 + pyrophosphate (EC 2.5.1.115)
   enzyme: homogentisate phytyltransferase [Arabidopsis thaliana], encoded by HPT1 (AT2G18950); located in chloroplast; evidence: PMID 11706191, 12586887. Note: Over-expression of AtHPT (the gene encoding homogentisate phytyltransferase) in leaves and seeds of Arabidopsis increased tocopherol level in both tissues. It indicates that HPT activity is limiting for tocopherol biosynthesis in Arabidopsis.
3. S-adenosyl-L-methionine + 2-methyl-6-phytyl-1,4-benzoquinol => H+ + 2,3-dimethyl-6-phytyl-1,4-benzoquinol + S-adenosyl-L-homocysteine (EC 2.1.1.295)
   enzyme: 2-methyl-6-solanyl-1,4-benzoquinone methyltransferase [Arabidopsis thaliana], encoded by VTE3 (AT3G63410); located in chloroplast; evidence: PMID 14508009. Note: The vte3 mutant plants have a significant decrease in alpha and gamma-tocopherol content, and an increase of beta and delta-tocopherol content. It provided genetic evidence that the vte3 locus is responsible for the MPBQ methyltransferase activity and is involved in tocopherol biosynthesis. In addition, plastoquinone level is also significantly decreased in the vte3 mutants which indicates that vte3 is also involved in plastoquinone biosynthesis. Vte3 was expressed in E.coli and in-vitro assay demonstrated that it encodes the MPBQ/MSBQ methyltransferase and the enzyme uses both MPBQ and MSBQ as substrates.
4. 2,3-dimethyl-6-phytyl-1,4-benzoquinol => γ-tocopherol (EC 5.5.1.24)
   enzyme: 2,3-dimethyl-6-phytyl-1,4-benzoquinone cyclase [Arabidopsis thaliana], encoded by VTE1 (AT4G32770); located in chloroplast; evidence: PMID 12213958. Note: Expressing of the vte1 cDNA in E.coli followed by enzyme assay demonstrated that vte1 encodes a tocopherol cyclase, and that both 2,3-dimethyl-6-phytyl-1,4-benzoquinone (DMPBQ) and 2,3-dimethyl-6-geranylgeranyl-1,4-benzoquinone (DMGBQ) are substrates. When DMGBQ is used as a substrate, gamma-tocotrienol is synthesized. All four forms of tocopherols are absent in the vte1 mutant plants indicates the enzyme also converts 2-methyl-6-phytyl-1,4-benzoquinone to delta-tocopherol. The vte1 encoded protein has a chloroplast transit peptide.
5. S-adenosyl-L-methionine + γ-tocopherol => H+ + S-adenosyl-L-homocysteine + α-tocopherol (EC 2.1.1.95)
   enzyme: Glyma.06G119400 [Glycine max], encoded by Glyma.06G119400
   enzyme: Glyma.09G222800 [Glycine max], encoded by Glyma.09G222800; evidence: PMID 28811265. Note: γ-TMT catalyzes the last step in the production of α-tocopherol, the most nutritionallyimportant form of vitamin E. His-tagged Glycine max cDNA was heterologously expressed in E. coli, the protein purified via Ni2+-NTA column chromatography, and its activity assayed in vitro.
   enzyme: Glyma.06G283500 [Glycine max], encoded by Glyma.06G283500
   enzyme: Glyma.12G014300 [Glycine max], encoded by Glyma.12G014300
   enzyme: Glyma.04G243900 [Glycine max], encoded by Glyma.04G243900
   enzyme: Glyma.12G014200 [Glycine max], encoded by Glyma.12G014200
   enzyme: gamma-tocopherol methyltransferase [Arabidopsis thaliana], encoded by G-TMT (AT1G64970); located in chloroplast; evidence: PMID 9851934, 12492478. Note: Expressing the enzyme in E.coli confirmed its methylation activity with both gamma- and delta-tocopherols. Beta-tocopherol is not a substrate which indicates the enzyme specifically methylates the C-5 position of the aromatic ring. Over expressing in Arabidopsis seeds changed tocopherol composition (increased alpha-tocopherol) but not total content.
6. 2-methyl-6-phytyl-1,4-benzoquinol => δ-tocopherol (EC 5.5.1.24)
   enzyme: 2-methyl-6-phytyl-1,4-benzoquinone cyclase [Arabidopsis thaliana], encoded by VTE1 (AT4G32770); located in chloroplast; evidence: PMID 12213958. Note: Expressing of the vte1 cDNA in E.coli followed by enzyme assay demonstrated that vte1 encodes a tocopherol cyclase, and that both 2,3-dimethyl-6-phytyl-1,4-benzoquinone (DMPBQ) and 2,3-dimethyl-6-geranylgeranyl-1,4-benzoquinone (DMGBQ) are substrates. When DMGBQ is used as a substrate, gamma-tocotrienol is synthesized. All four forms of tocopherols are absent in the vte1 mutant plants indicates the enzyme also converts 2-methyl-6-phytyl-1,4-benzoquinone to delta-tocopherol. The vte1 encoded protein has a chloroplast transit peptide.
   follows step 2
7. S-adenosyl-L-methionine + δ-tocopherol => H+ + β-tocopherol + S-adenosyl-L-homocysteine (EC 2.1.1.95)
   enzyme: Glyma.06G119400 [Glycine max], encoded by Glyma.06G119400
   enzyme: Glyma.09G222800 [Glycine max], encoded by Glyma.09G222800; evidence: PMID 28811265. Note: γ-TMT catalyzes the last step in the production of α-tocopherol, the most nutritionallyimportant form of vitamin E. His-tagged Glycine max cDNA was heterologously expressed in E. coli, the protein purified via Ni2+-NTA column chromatography, and its activity assayed in vitro.
   enzyme: Glyma.06G283500 [Glycine max], encoded by Glyma.06G283500
   enzyme: Glyma.12G014300 [Glycine max], encoded by Glyma.12G014300
   enzyme: Glyma.04G243900 [Glycine max], encoded by Glyma.04G243900
   enzyme: Glyma.12G014200 [Glycine max], encoded by Glyma.12G014200
   enzyme: delta-tocopherol methyltransferase [Arabidopsis thaliana], encoded by G-TMT (AT1G64970); located in chloroplast; evidence: PMID 9851934, 12492478. Note: Expressing the enzyme in E.coli confirmed its methylation activity with both gamma- and delta-tocopherols. Beta-tocopherol is not a substrate which indicates the enzyme specifically methylates the C-5 position of the aromatic ring. Over expressing in Arabidopsis seeds changed tocopherol composition (increased alpha-tocopherol) but not total content.

Genes (10): HPT1, VTE3, VTE1, Glyma.06G119400, Glyma.09G222800, Glyma.06G283500, Glyma.12G014300, Glyma.04G243900, Glyma.12G014200, G-TMT

Pathway name: vitamin E biosynthesis (tocopherols)

Identifier: PWY-1422
Pathway class: Vitamin Biosynthesis; Quinol and Quinone Biosynthesis
References: PMID 14508009, 12213958

Summary:
Vitamin E refers to a collection of tocopherols including alpha-, beta-, gamma-, and delta-tocopherols which differ only in the number and position of methyl groups on the chromanol ring. Tocopherols are essential dietary components for humans and animals and act primarily as antioxidants. As for plants, they are proposed to be involved in the protection of chloroplast lipids and chlorophylls against oxidative damages. Alpha-tocopherol has been shown with the highest vitamin E activity. Tocopherols are synthesized only by photosynthetic organisms. Genes of all the pathway enzymes have been cloned from Arabidopsis.
